EC 3.1.30.2: Serratia marcescens nuclease (BRENDA) (part 3 of 3)
Reaction: endonucleolytic cleavage to 5'-phosphomononucleotide and 5'-phosphooligonucleotide end-products

Organism:
- 3 forms Sm1, Sm2 and Sm3; Serratia marcescens [Lunin 1999]
- similar enzyme; Azotobacter agilis [Stevens 1960b]

References:
[Stevens 1960b] Stevens, A.; Hilmoe, R.J. Studies on a nuclease from Azotobacter agilis. II. Hydrolysis of ribonucleic and deoxyribonucleic acids (1960), J. Biol. Chem., 235, 3023-3027.
[Lunin 1999] Lunin, V.Y.; Blagova, E.V.; Levdikov, V.M.; Lunin, V.V.; Shlypnikov, S.V.; Perbandt, M.; Raishankar, K.S.; Betzel, H.; Mikhailov, A.M. Extracellular endonuclease of Serratia marcescens. 1. Three-dimensional structure of crystalline protein at 1.7 A resolution (1999), Mol. Biol., 33, 180-187.